Organism: Homo sapiens

Regulation collected from pathway and interaction resources:
- ATM (Serine-protein kinase ATM) acts on [this gene product] [SPIKE; PMID 17525332]
- MDM2 (E3 ubiquitin-protein ligase Mdm2) inhibits [this gene product] [SIGNOR; PMID 22056306]
- AR (Androgen receptor) regulates transcription of [this gene product] [HTRIdb; PMID 20610535]
- Binding partners, no direction known: [this gene product] [DIP, HINT, IntAct; PMID 26636256, 25775267, 36126059, 36200480]; RAD51 [DIP, IntAct; PMID 25642963]; REV1 [SPIKE; PMID 15189446]; TP53 [KEGG]

Intercellular roles and location: intracellular

Target: POLQ
Identifier: O75417
Protein name: DNA polymerase theta